FQA (cpd34698) in ModelSEED biochemistry

formula C24H23N5O4, charge 0, mass 445.477; SMILES C[C@@H]1N[C@H]2N(C1=O)c1ccccc1[C@@]2(O)C[C@@H]1C(=O)N[C@@H](C)c2nc3ccccc3c(=O)n21; InChIKey DQQCCKFZJNINST-VCPZKGNQSA-N

Synonyms: fumiquinazoline A

MetaCyc CPD-16970

Formed in:
- ATP + L-Alanine + FQF-indoline-2',3'-diol => H2O + PPi + AMP + H+ + FQA (rxn40841)
Consumed in:
- O2 + FQA <=> H2O2 + fumiquinazoline C (rxn46033)